RHEA:79983: a ganglioside Gal-(Fuc)-GA1 (d18:1(4E)) + UDP-N-acetyl-alpha-D-galactosamine = a ganglioside GalNAcGal-(Fuc)-GA1 (d18:1(4E)) + UDP + H(+)

Left side:
- a ganglioside Gal-(Fuc)-GA1 (d18:1(4E)) [α-D-galactosyl-(1→3)-[α-L-fucosyl-(1→2)]-β-D-galactosyl-(1→3)-N-acetyl-β-D-galactosaminyl-(1→4)-β-D-galactosyl-(1→4)-β-D-glucosyl-(1↔1')-ceramide(d18:1(4E))]: CHEBI:142142; formula C57H99N2O32R, charge 0; SMILES *C(=O)N[C@@H](CO[C@@H]1O[C@H](CO)[C@@H](O[C@@H]2O[C@H](CO)[C@H](O[C@@H]3O[C@H](CO)[C@H](O)[C@H](O[C@@H]4O[C@H](CO)[C@H](O)[C@H](O[C@H]5O[C@H](CO)[C@H](O)[C@H](O)[C@H]5O)[C@H]4O[C@@H]4O[C@@H](C)[C@@H](O)[C@@H](O)[C@@H]4O)[C@H]3NC(C)=O)[C@H](O)[C@H]2O)[C@H](O)[C@H]1O)[C@H](O)/C=C/CCCCCCCCCCCCC
- UDP-N-acetyl-alpha-D-galactosamine [UDP-N-acetyl-α-D-galactosamine(2−)]: CHEBI:67138; formula C17H25N3O17P2, charge -2; SMILES CC(=O)N[C@H]1[C@@H](OP(=O)([O-])OP(=O)([O-])OC[C@H]2O[C@@H](n3ccc(=O)[nH]c3=O)[C@H](O)[C@@H]2O)O[C@H](CO)[C@H](O)[C@@H]1O
Right side:
- a ganglioside GalNAcGal-(Fuc)-GA1 (d18:1(4E)) [N-acetyl-β-D-galactosaminyl-(1→3)-α-D-galactosyl-(1→3)-[α-L-fucosyl-(1→2)]-β-D-galactosyl-(1→3)-N-acetyl-β-D-galactosaminyl-(1→4)-β-D-galactosyl-(1→4)-β-D-glucosyl-(1↔1')-ceramide(d18:1(4E))]: CHEBI:142148; formula C65H112N3O37R, charge 0; SMILES *C(=O)N[C@@H](CO[C@@H]1O[C@H](CO)[C@@H](O[C@@H]2O[C@H](CO)[C@H](O[C@@H]3O[C@H](CO)[C@H](O)[C@H](O[C@@H]4O[C@H](CO)[C@H](O)[C@H](O[C@H]5O[C@H](CO)[C@H](O)[C@H](O[C@@H]6O[C@H](CO)[C@H](O)[C@H](O)[C@H]6NC(C)=O)[C@H]5O)[C@H]4O[C@@H]4O[C@@H](C)[C@@H](O)[C@@H](O)[C@@H]4O)[C@H]3NC(C)=O)[C@H](O)[C@H]2O)[C@H](O)[C@H]1O)[C@H](O)/C=C/CCCCCCCCCCCCC
- UDP [UDP(3−)]: CHEBI:58223; formula C9H11N2O12P2, charge -3; SMILES O=c1ccn([C@@H]2O[C@H](COP(=O)([O-])OP(=O)([O-])[O-])[C@@H](O)[C@H]2O)c(=O)[nH]1
- H(+) [hydron]: CHEBI:15378; formula H, charge 1; SMILES [H+]
Reaction SMILES (left to right): *C(=O)N[C@@H](CO[C@@H]1O[C@H](CO)[C@@H](O[C@@H]2O[C@H](CO)[C@H](O[C@@H]3O[C@H](CO)[C@H](O)[C@H](O[C@@H]4O[C@H](CO)[C@H](O)[C@H](O[C@H]5O[C@H](CO)[C@H](O)[C@H](O)[C@H]5O)[C@H]4O[C@@H]4O[C@@H](C)[C@@H](O)[C@@H](O)[C@@H]4O)[C@H]3NC(C)=O)[C@H](O)[C@H]2O)[C@H](O)[C@H]1O)[C@H](O)/C=C/CCCCCCCCCCCCC.CC(=O)N[C@H]1[C@@H](OP(=O)([O-])OP(=O)([O-])OC[C@H]2O[C@@H](N3C=CC(=O)NC3=O)[C@H](O)[C@@H]2O)O[C@H](CO)[C@H](O)[C@@H]1O>>*C(=O)N[C@@H](CO[C@@H]1O[C@H](CO)[C@@H](O[C@@H]2O[C@H](CO)[C@H](O[C@@H]3O[C@H](CO)[C@H](O)[C@H](O[C@@H]4O[C@H](CO)[C@H](O)[C@H](O[C@H]5O[C@H](CO)[C@H](O)[C@H](O[C@@H]6O[C@H](CO)[C@H](O)[C@H](O)[C@H]6NC(C)=O)[C@H]5O)[C@H]4O[C@@H]4O[C@@H](C)[C@@H](O)[C@@H](O)[C@@H]4O)[C@H]3NC(C)=O)[C@H](O)[C@H]2O)[C@H](O)[C@H]1O)[C@H](O)/C=C/CCCCCCCCCCCCC.O=C1C=CN([C@@H]2O[C@H](COP(=O)([O-])OP(=O)([O-])[O-])[C@@H](O)[C@H]2O)C(=O)N1.[H+]
Status: preliminary, chemically balanced.
Specific form of: a ganglioside Gal-(Fuc)-GA1 + UDP-N-acetyl-alpha-D-galactosamine = a ganglioside GalNAcGal-(Fuc)-GA1 + UDP + H(+) (RHEA:79679)
